Homochlorcyclizine H1-Antihistamine Action (SMP0062795, PW063751)

Organism: Homo sapiens
Category: Metabolite Pathway / Drug Action

Summary
Homochlorcyclizine is a diphenylmethylpiperazine H1-antihistamine. H1-antihistamines interfere with the agonist action of histamine at the H1 receptor and are administered to attenuate inflammatory process in order to treat conditions such as allergic rhinitis, allergic conjunctivitis, and urticaria. Reducing the activity of the NF-κB immune response transcription factor through the phospholipase C and the phosphatidylinositol (PIP2) signalling pathways also decreases antigen presentation and the expression of pro-inflammatory cytokines, cell adhesion molecules, and chemotactic factors. Furthermore, lowering calcium ion concentration leads to increased mast cell stability which reduces further histamine release. First-generation antihistamines readily cross the blood-brain barrier and cause sedation and other adverse central nervous system (CNS) effects (e.g. nervousness and insomnia). Second-generation antihistamines are more selective for H1-receptors of the peripheral nervous system (PNS) and do not cross the blood-brain barrier. Consequently, these newer drugs elicit fewer adverse drug reactions.

Steps
1. Transport: Calcium [Endoplasmic Reticulum] => Calcium [Cytoplasm]; transporter: Inositol 1,4,5-trisphosphate receptor type 1 (ITPR1)
2. Histamine H1 receptor (Homo sapiens)_Gαq (Homo sapiens)_Guanosine diphosphate_Gβγ (Homo sapiens) (HRH1, GNAQ, GNB1, GNG2) => Histamine_Histamine H1 receptor (Homo sapiens) (HRH1) + Guanosine triphosphate_Gαq (Homo sapiens) (GNAQ) + Gβγ (GNB1, GNG2); in Cell Membrane
3. Water + phosphatidylinositol 4,5-bisphosphate => 1,2-diacyl-sn-glycerol + Inositol 1,4,5-trisphosphate; enzyme: 1-phosphatidylinositol 4,5-bisphosphate phosphodiesterase beta-1 (PLCB1); in Cell Membrane

Regulation
[Guanosine triphosphate:Gαq] activates (+) Phospholipase C, beta 1
Histamine activates (+) [Histamine H1 receptor:Gαq:Guanosine diphosphate:Gβγ]
1,2-Diacyl-sn-glycerol activates (+) protein kinase C beta
Inositol 1,4,5-trisphosphate activates (+) Inositol 1,4,5-trisphosphate receptor type 1 (ITPR1)
protein kinase C beta activates (+) Nuclear factor NF-kappa-B p105 subunit (NFKB1)
Calcium activates (+) protein kinase C beta
Homochlorcyclizine inhibits (-) [Histamine:Histamine H1 receptor]

Linked pathways
Mast Cells Release Histamine via Histamine

Proteins
Gβ (GNB1, P62873); Protein kinase C beta type (PRKCB, P05771); Inositol 1,4,5-trisphosphate receptor type 1 (ITPR1, Q14643); Guanine nucleotide-binding protein G(q) subunit alpha (GNAQ, P50148); 1-phosphatidylinositol 4,5-bisphosphate phosphodiesterase beta-1 (PLCB1, Q9NQ66); Gγ (GNG2, P59768); Nuclear factor NF-kappa-B p105 subunit (NFKB1, P19838); Histamine H1 receptor (HRH1, P35367)

Metabolites
1,2-diacyl-sn-glycerol; Calcium; Guanosine diphosphate; Guanosine triphosphate; Histamine; Homochlorcyclizine; Inositol 1,4,5-trisphosphate; Water; phosphatidylinositol 4,5-bisphosphate

References
PMID 22035879, PMID 7913608, PMID 2174351, PMID 12657913, PMID 11118617, PMID 10760467, PMID 9628581, PMID 27108799, PMID 3095147, PMID 16710414, PMID 10833460, PMID 17974005